4-Hydroxy-L-glutamate (cpd01974) in ModelSEED biochemistry

formula C5H8NO5, charge -1, mass 162.0; SMILES [NH3+][C@@H](CC(O)C(=O)[O-])C(=O)[O-]; InChIKey HBDWQSHEVMSFGY-SCQFTWEKSA-M

Synonyms: (2S)-2-ammonio-4-hydroxypentanedioate; (2S)-2-azaniumyl-4-hydroxypentanedioate; 4-Hydroxy-L-glutamic acid; hydrogen 4-hydroxy-L-glutamate

KEGG C03079; MetaCyc CPD-15057; ChEBI 32812; BiGG 4hglu

Formed in:
- 2 H2O + NAD + 3-Hydroxy-L-1-pyrroline-5-carboxylate <=> NADH + H+ + 4-Hydroxy-L-glutamate (rxn03071, EC 1.5.1.12)
- 2 H2O + NADP + 3-Hydroxy-L-1-pyrroline-5-carboxylate <=> NADPH + H+ + 4-Hydroxy-L-glutamate (rxn03072, EC 1.5.1.12)
- H2O + NAD + L-4-Hydroxyglutamatesemialdehyde => NADH + 2 H+ + 4-Hydroxy-L-glutamate (rxn03424, EC 1.5.1.12, 1.5.99.8)
- D-Aspartate + 4-Hydroxy-2-oxoglutarate <=> Oxaloacetate + 4-Hydroxy-L-glutamate (rxn03426, EC 2.6.1.21)
- H2O + NADH + L-4-Hydroxyglutamatesemialdehyde => NAD + 4 H+ + 4-Hydroxy-L-glutamate (rxn06840, EC 1.5.1.12, 1.5.99.8)
- 4-Hydroxy-L-glutamate [inside] <=> 4-Hydroxy-L-glutamate [outside] (rxn09766)
Consumed in:
- 2-Oxoglutarate + 4-Hydroxy-L-glutamate <=> L-Glutamate + 4-Hydroxy-2-oxoglutarate (rxn02339, EC 2.6.1.23)